pyridoxamine 5'-phosphate(1-) (Homo sapiens): relations recorded in Recon X
These relations were computed from reaction records, so a cited paper may support only one of the underlying steps.

pyridoxamine 5'-phosphate(1-) is produced from ammonium [PMID 6380540]; hydrogen peroxide [PMID 6380540]; pyridoxal 5'-phosphate(2-) [PMID 6380540]; pyridoxaminium(1+).
pyridoxamine 5'-phosphate(1-) is used to produce ammonium [PMID 6380540]; hydrogen peroxide [PMID 6380540]; pyridoxal 5'-phosphate(2-) [PMID 6380540]; pyridoxaminium(1+) [PMID 6380540, 14522954].